Clancy-Rudy Markovian Model of Ion Channels 2001 (CellML model, repository ModelEngineering/ExplorerSB)

Publication: PMID 11334834, PMID 10318671, PMID 10777735, PMID 9349389, PMID 7788872

This CellML model represents the INaKPQ mutant epicardial cell. For more details on the curation status of this model please see this separate notes document.
ABSTRACT: BACKGROUND: A variety of mutations in HERG, the major subunit of the rapidly activating component of the cardiac delayed rectifier I(Kr), have been found to underlie the congenital Long-QT syndrome, LQT2. LQT2 may give rise to severe arrhythmogenic phenotypes leading to sudden cardiac death. OBJECTIVE: We attempt to elucidate the mechanisms by which heterogeneous LQT2 genotypes can lead to prolongation of the action potential duration (APD) and consequently the QT interval on the ECG. METHODS: We develop Markovian models of wild-type (WT) and mutant I(Kr) channels and incorporate these models into a comprehensive model of the cardiac ventricular cell. RESULTS: Using this virtual transgenic cell model, we describe the effects of HERG mutations on the cardiac ventricular action potential (AP) and provide insight into the mechanism by which each defect results in a net loss of repolarizing current and prolongation of APD. CONCLUSIONS: This study demonstrates which mutations can prolong APD sufficiently to generate early afterdepolarizations (EADs), which may trigger life-threatening arrhythmias. The severity of the phenotype is shown to depend on the specific kinetic changes and how they affect I(Kr) during the time course of the action potential. Clarifying how defects in HERG can lead to impaired cellular electrophysiology can improve our understanding of the link between channel structure and cellular function.
The original paper reference is cited below:
Cellular consequences of HERG mutations in the long QT syndrome: precursors to sudden cardiac death, Colleen E. Clancy and Yoram Rudy, 2001, Cardiovascular Research, 50, 301-313. PubMed ID: 11334834

Component membrane
  values: V = -90 millivolt, R = 8314 joule per kilomole kelvin, T = 310 kelvin, F = 96485 coulomb per mole, Cm = 0.001 microF, stim_start = 0.1 second, stim_end = 9 second, stim_period = 1, stim_duration = 0.002 second, stim_amplitude = -25.5 microA per microF
  I_st = {stim_amplitude if time >= stim_start and time <= stim_end and time - stim_start - floor((time - stim_start) / stim_period) * stim_period <= stim_duration; otherwise 0}
  d(V)/dtime = (-1) / Cm * (i_Na + i_Ca_L + i_Ca_T + i_Kr + i_Ks + i_K_Na + i_K_ATP + i_to + i_K1 + i_Kp + i_NaCa + i_p_Ca + i_Na_b + i_Ca_b + i_NaK + i_ns_Ca + I_st)
  dVdt = (-1) / Cm * (i_Na + i_Ca_L + i_Ca_T + i_Kr + i_Ks + i_K_Na + i_K_ATP + i_to + i_K1 + i_Kp + i_NaCa + i_p_Ca + i_Na_b + i_Ca_b + i_NaK + i_ns_Ca + I_st)
Component fast_sodium_current
  values: g_Na = 15.5 milliS per microF
  i_Na = g_Na * (P_UO_Na + P_LO_Na) * (V - E_Na)
  E_Na = R * T / F * ln(Nao / Nai)
Component Na_channel_states
  values: P_UO_Na = 3.17e-06, P_UC1 = 0.0001437, P_UC2 = 0.00721646, P_UC3 = 0.682806, P_LO_Na = 4e-08, P_LC1 = 7e-08, P_LC2 = 1.946e-05, P_LC3 = 0.00187739, P_IF = 0.171466, P_IS = 0.138398, mu_1 = 0.002 per second, mu_2 = 0.1 per second
  d(P_UC3)/dtime = beta_11 * P_UC2 + mu_2 * P_LC3 - (alpha_11 + mu_1) * P_UC3
  d(P_LC3)/dtime = beta_11 * P_LC2 + mu_1 * P_UC3 - (alpha_11 + mu_2) * P_LC3
  d(P_UC2)/dtime = (-(beta_11 + alpha_12 + mu_1)) * P_UC2 + alpha_11 * P_UC3 + beta_12 * P_UC1 + mu_2 * P_LC2
  d(P_LC2)/dtime = (-(beta_11 + alpha_12 + mu_2)) * P_LC2 + alpha_11 * P_LC3 + beta_12 * P_LC1 + mu_1 * P_UC2
  d(P_UC1)/dtime = (-(beta_12 + alpha_13 + beta_3 + mu_1)) * P_UC1 + alpha_12 * P_UC2 + beta_13 * P_UO_Na + alpha_3 * P_IF + mu_2 * P_LC1
  d(P_LC1)/dtime = (-(beta_12 + alpha_13 + mu_2)) * P_LC1 + alpha_12 * P_LC2 + beta_13 * P_LO_Na + mu_1 * P_UC1
  d(P_UO_Na)/dtime = (-(alpha_2 + beta_13 + mu_1)) * P_UO_Na + beta_2 * P_IF + alpha_13 * P_UC1 + mu_2 * P_LO_Na
  d(P_LO_Na)/dtime = alpha_13 * P_LC1 + mu_1 * P_UO_Na - (beta_13 + mu_2) * P_LO_Na
  d(P_IF)/dtime = (-(beta_2 + alpha_3 + alpha_4)) * P_IF + beta_3 * P_UC1 + beta_4 * P_IS + alpha_2 * P_UO_Na
  d(P_IS)/dtime = alpha_4 * P_IF - beta_4 * P_IS
  alpha_11 = 1.25 * 3802 / (0.1027 * exp((-V) / 17) + 0.2 * exp((-V) / 150))
  alpha_12 = 1.25 * 3802 / (0.1027 * exp((-V) / 15) + 0.23 * exp((-V) / 150))
  alpha_13 = 1.25 * 3802 / (0.1027 * exp((-V) / 12) + 0.25 * exp((-V) / 150))
  beta_11 = 191.7 * exp((-V) / 20.3)
  beta_12 = 200 * exp((-(V - 5)) / 20.3)
  beta_13 = 220 * exp((-(V - 10)) / 20.3)
  alpha_2 = 9178 * exp(V / 100)
  beta_2 = alpha_13 * alpha_2 * alpha_3 / (beta_13 * beta_3)
  alpha_3 = 20 * 3.7933e-07 * exp((-V) / 5.2)
  beta_3 = 2 * (8.4 + 0.02 * V)
  alpha_4 = alpha_2 / 100
  beta_4 = alpha_3
Component L_type_Ca_channel
  values: gamma_Nai = 0.75, gamma_Nao = 0.75, gamma_Ki = 0.75, gamma_Ko = 0.75, P_Ca = 0.00054 cm per second, P_Na = 6.75e-07 cm per second, P_K = 1.93e-07 cm per second, gamma_Cai = 1, gamma_Cao = 0.341
  I_CaCa = P_Ca * 2^2 * V * F^2 / (R * T) * (gamma_Cai * Cai * exp(2 * V * F / (R * T)) - gamma_Cao * Cao) / (exp(2 * V * F / (R * T)) - 1)
  I_CaNa = P_Na * 1^2 * V * F^2 / (R * T) * (gamma_Nai * Nai * exp(1 * V * F / (R * T)) - gamma_Nao * Nao) / (exp(1 * V * F / (R * T)) - 1)
  I_CaK = P_K * 1^2 * V * F^2 / (R * T) * (gamma_Ki * Ki * exp(1 * V * F / (R * T)) - gamma_Ko * Ko) / (exp(1 * V * F / (R * T)) - 1)
  i_CaCa = d * f * f_Ca * I_CaCa
  i_CaNa = d * f * f_Ca * I_CaNa
  i_CaK = d * f * f_Ca * I_CaK
  i_Ca_L = i_CaCa + i_CaK + i_CaNa
Component L_type_Ca_channel_d_gate
  values: d = 3.21062e-06
  E0_d = V + 10
  d_infinity = 1 / (1 + exp((-E0_d) / 6.24))
  tau_d = {0.001 / (0.035 * 6.24) if abs(E0_d) < 1e-05; otherwise 0.001 * d_infinity * (1 - exp((-E0_d) / 6.24)) / (0.035 * E0_d)}
  alpha_d = d_infinity / tau_d
  beta_d = (1 - d_infinity) / tau_d
  d(d)/dtime = alpha_d * (1 - d) - beta_d * d
Component L_type_Ca_channel_f_gate
  values: f = 0.999837
  f_infinity = 1 / (1 + exp((V + 32) / 8)) + 0.6 / (1 + exp((50 - V) / 20))
  tau_f = 0.001 / (0.0197 * exp(-(0.0337 * (V + 10))^2) + 0.02)
  alpha_f = f_infinity / tau_f
  beta_f = (1 - f_infinity) / tau_f
  d(f)/dtime = alpha_f * (1 - f) - beta_f * f
Component L_type_Ca_channel_f_Ca_gate
  values: Km_Ca = 0.0006 millimolar
  f_Ca = 1 / (1 + Cai / Km_Ca)
Component T_type_Ca_channel
  values: g_CaT = 0.05 milliS per microF
  i_Ca_T = g_CaT * b * b * g * (V - E_Ca)
Component T_type_Ca_channel_b_gate
  values: b = 0.000970231
  b_inf = 1 / (1 + exp((-(V + 14)) / 10.8))
  tau_b = 0.0037 + 0.0061 / (1 + exp((V + 25) / 4.5))
  d(b)/dtime = (b_inf - b) / tau_b
Component T_type_Ca_channel_g_gate
  values: g = 0.994305
  g_inf = 1 / (1 + exp((V + 60) / 5.6))
  tau_g = {(-0.000875) * V + 0.012 if V <= 0; otherwise 0.012}
  d(g)/dtime = (g_inf - g) / tau_g
Component rapid_delayed_rectifier_potassium_current
  i_Kr = g_Kr * P_O * (V - E_Kr)
  g_Kr = 0.0135 * Ko^0.59
  E_Kr = R * T / F * ln(Ko / Ki)
Component Kr_channel_states
  values: P_O = 1e-06, P_C1 = 1e-06, P_C2 = 1e-06, P_C3 = 1e-06, P_I = 1e-06, alpha_in = 2172 per second, beta_in = 1077 per second
  d(P_C3)/dtime = beta * P_C2 - alpha * P_C3
  d(P_C2)/dtime = (-(beta + alpha_in)) * P_C2 + alpha * P_C3 + beta_in * P_C1
  d(P_C1)/dtime = (-(beta_in + alpha_alpha + alpha_alpha)) * P_C1 + alpha_in * P_C2 + beta_beta * P_O + mu * P_I
  d(P_O)/dtime = (-(beta_beta + beta_i)) * P_O + alpha_alpha * P_C1 + alpha_i * P_I
  d(P_I)/dtime = (-(mu + alpha_i)) * P_I + alpha_alpha * P_C1 + beta_i * P_O
  alpha = 55.5 * exp(0.0554715 * (V - 12))
  beta = 2.357 * exp((-0.036588) * V)
  alpha_alpha = 65.5 * exp(0.0554715 * (V - 36))
  beta_beta = 2.9357 * exp((-0.02158) * V)
  alpha_i = 439 * exp((-0.02352) * (V + 25)) * 4.5 / Ko
  beta_i = 656 * exp(0.000942 * V) * (4.5 / Ko)^0.3
  mu = alpha_i * beta_beta * alpha_alpha / (alpha_alpha * beta_i)
Component slow_delayed_rectifier_potassium_current
  values: PNaK = 0.01833
  E_Ks = R * T / F * ln((Ko + PNaK * Nao) / (Ki + PNaK * Nai))
  g_Ks = 0.433 * (1 + 0.6 / (1 + (3.8e-05 / Cai)^1.4))
  i_Ks = g_Ks * xs1 * xs2 * (V - E_Ks)
Component slow_delayed_rectifier_potassium_current_xs1_gate
  values: xs1 = 0.00445683
  xs1_infinity = 1 / (1 + exp((-(V - 1.5)) / 16.7))
  tau_xs1 = 0.001 / (7.19e-05 * (V + 30) / (1 - exp((-0.148) * (V + 30))) + 0.000131 * (V + 30) / (exp(0.0687 * (V + 30)) - 1))
  d(xs1)/dtime = (xs1_infinity - xs1) / tau_xs1
Component slow_delayed_rectifier_potassium_current_xs2_gate
  values: xs2 = 0.00445683
  xs2_infinity = 1 / (1 + exp((-(V - 1.5)) / 16.7))
  tau_xs2 = 4 * 0.001 / (7.19e-05 * (V + 30) / (1 - exp((-0.148) * (V + 30))) + 0.000131 * (V + 30) / (exp(0.0687 * (V + 30)) - 1))
  d(xs2)/dtime = (xs2_infinity - xs2) / tau_xs2
Component time_independent_potassium_current
  g_K1 = 0.75 * sqrt(Ko / 5.4)
  E_K = R * T / F * ln(Ko / Ki)
  i_K1 = g_K1 * K1_infinity * (V - E_K)
Component time_independent_potassium_current_K1_gate
  alpha_K1 = 1020 / (1 + exp(0.2385 * (V - E_K - 59.215)))
  beta_K1 = 1000 * (0.49124 * exp(0.08032 * (V - E_K + 5.476)) + exp(0.06175 * (V - E_K - 594.31))) / (1 + exp((-0.5143) * (V - E_K + 4.753)))
  K1_infinity = alpha_K1 / (alpha_K1 + beta_K1)
Component plateau_potassium_current
  values: g_Kp = 0.00552 milliS per microF
  Kp = 1 / (1 + exp((7.488 - V) / 5.98))
  i_Kp = g_Kp * Kp * (V - E_K)
Component sodium_activated_potassium_current
  values: nKNa = 2.8, kdKNa = 66 millimolar
  g_K_Na = 0 * 0.12848
  pona = 0.85 / (1 + (kdKNa / Nai)^nKNa)
  pov = 0.8 - 0.65 / (1 + exp((V + 125) / 15))
  i_K_Na = g_K_Na * pona * pov * (V - E_K)
Component ATP_sensitive_potassium_current
  values: i_K_ATP_on = 1, nATP = 0.24, nicholsarea = 5e-05, ATPi = 3 millimolar, hATP = 2, kATP = 0.00025 millimolar
  g_K_ATP = i_K_ATP_on * 0.000193 / nicholsarea
  pATP = 1 / (1 + (ATPi / kATP)^hATP)
  GKbaraATP = g_K_ATP * pATP * (Ko / 4)^nATP
  i_K_ATP = GKbaraATP * (V - E_K)
Component transient_outward_current
  g_to = 0 * 0.5
  rvdv = exp(V / 100)
  i_to = g_to * zdv^3 * ydv * rvdv * (V - E_K)
Component transient_outward_current_zdv_gate
  values: zdv = 0.5
  alpha_zdv = 10000 * exp((V - 40) / 25) / (1 + exp((V - 40) / 25))
  beta_zdv = 10000 * exp((-(V + 90)) / 25) / (1 + exp((-(V + 90)) / 25))
  tau_zdv = 1 / (alpha_zdv + beta_zdv)
  zdv_ss = alpha_zdv / (alpha_zdv + beta_zdv)
  d(zdv)/dtime = (zdv_ss - zdv) / tau_zdv
Component transient_outward_current_ydv_gate
  values: ydv = 0.5
  alpha_ydv = 15 / (1 + exp((V + 60) / 5))
  beta_ydv = 100 * exp((V + 25) / 5) / (1 + exp((V + 25) / 5))
  tau_ydv = 1 / (alpha_ydv + beta_ydv)
  ydv_ss = alpha_ydv / (alpha_ydv + beta_ydv)
  d(ydv)/dtime = (ydv_ss - ydv) / tau_ydv
Component sarcolemmal_calcium_pump
  values: K_mpCa = 0.0005 millimolar, I_pCa = 1.15 microA per microF
  i_p_Ca = I_pCa * Cai / (K_mpCa + Cai)
Component sodium_background_current
  values: g_Nab = 0.004 milliS per microF
  i_Na_b = g_Nab * (V - E_Na)
Component calcium_background_current
  values: g_Cab = 0.003016 milliS per microF
  E_Ca = R * T / (2 * F) * ln(Cao / Cai)
  i_Ca_b = g_Cab * (V - E_Ca)
Component sodium_potassium_pump
  values: I_NaK = 2.25 microA per microF, K_mNai = 10 millimolar, K_mKo = 1.5 millimolar
  sigma = 1 / 7 * (exp(Nao / 67.3) - 1)
  f_NaK = 1 / (1 + 0.1245 * exp((-0.1) * V * F / (R * T)) + 0.0365 * sigma * exp((-V) * F / (R * T)))
  i_NaK = I_NaK * f_NaK * 1 / (1 + (K_mNai / Nai)^2) * Ko / (Ko + K_mKo)
Component non_specific_calcium_activated_current
  values: K_m_ns_Ca = 0.0012 millimolar
  P_ns_Ca = 0 * 1.75e-07
  I_ns_Na = P_ns_Ca * 1^2 * V * F^2 / (R * T) * (gamma_Nai * Nai * exp(1 * V * F / (R * T)) - gamma_Nao * Nao) / (exp(1 * V * F / (R * T)) - 1)
  I_ns_K = P_ns_Ca * 1^2 * V * F^2 / (R * T) * (gamma_Ki * Ki * exp(1 * V * F / (R * T)) - gamma_Ko * Ko) / (exp(1 * V * F / (R * T)) - 1)
  i_ns_Na = I_ns_Na * 1 / (1 + (K_m_ns_Ca / Cai)^3)
  i_ns_K = I_ns_K * 1 / (1 + (K_m_ns_Ca / Cai)^3)
  i_ns_Ca = i_ns_Na + i_ns_K
Component Na_Ca_exchanger
  values: c1 = 0.00025 microA per microF, c2 = 0.0001 millimolar, gamma = 0.15
  i_NaCa = c1 * exp((gamma - 1) * V * F / (R * T)) * (exp(V * F / (R * T)) * Nai^3 * Cao - Nao^3 * Cai) / (1 + c2 * exp((gamma - 1) * V * F / (R * T)) * (exp(V * F / (R * T)) * Nai^3 * Cao + Nao^3 * Cai))
Component calcium_dynamics
  values: G_rel_max = 60000 per second, G_rel_overload = 4000 per second, tau_tr = 0.18 second, K_mrel = 0.0008 millimolar, delta_Ca_ith = 0.00018 millimolar, CSQN_max = 10 millimolar, K_mCSQN = 0.8 millimolar, K_mup = 0.00092 millimolar, I_up = 8.75 millimolar per second, Ca_NSR_max = 15 millimolar, Cai = 6e-05 millimolar, Cao = 1.8 millimolar, Ca_JSR = 1.8 millimolar, Ca_NSR = 1.8 millimolar, K_mTn = 0.0005 millimolar, K_mCMDN = 0.00238 millimolar, Tn_max = 0.07 millimolar, CMDN_max = 0.05 millimolar, APtrack = 0, APtrack2 = 0, APtrack3 = 0, Cainfluxtrack = 0, OVRLDtrack = 0, OVRLDtrack2 = 0, OVRLDtrack3 = 0, CSQNthresh = 0.7 millimolar, Logicthresh = 0.98
  V_JSR = 0.0048 / 0.68 * V_myo
  V_NSR = 0.0552 / 0.68 * V_myo
  d(APtrack)/dtime = {100000 * (1 - APtrack) - 500 * APtrack if dVdt > 150000; otherwise (-500) * APtrack}
  d(APtrack2)/dtime = {100000 * (1 - APtrack2) - 500 * APtrack2 if APtrack < 0.2 and APtrack > 0.18; otherwise (-500) * APtrack2}
  d(APtrack3)/dtime = {100000 * (1 - APtrack3) - 500 * APtrack3 if APtrack < 0.2 and APtrack > 0.18; otherwise (-10) * APtrack3}
  d(Cainfluxtrack)/dtime = {(-A_cap) * (i_CaCa + i_Ca_T - i_NaCa + i_p_Ca + i_Ca_b) / (2 * V_myo * F) if APtrack > 0.2; 0 if APtrack2 > 0.01 and APtrack <= 0.2; otherwise (-500) * Cainfluxtrack}
  d(OVRLDtrack)/dtime = {50000 * (1 - OVRLDtrack) if 1 / (1 + K_mCSQN / Ca_NSR) > CSQNthresh and OVRLDtrack3 < 0.37 and APtrack3 < 0.37; otherwise (-500) * OVRLDtrack}
  d(OVRLDtrack2)/dtime = {50000 * (1 - OVRLDtrack2) if OVRLDtrack > Logicthresh and OVRLDtrack2 < Logicthresh; otherwise (-500) * OVRLDtrack2}
  d(OVRLDtrack3)/dtime = {50000 * (1 - OVRLDtrack3) if OVRLDtrack > Logicthresh and OVRLDtrack3 < Logicthresh; otherwise (-10) * OVRLDtrack3}
  G_rel = {G_rel_max * (Cainfluxtrack - delta_Ca_ith) / (K_mrel + Cainfluxtrack - delta_Ca_ith) * (1 - APtrack2) * APtrack2 if Cainfluxtrack > delta_Ca_ith; G_rel_overload * (1 - OVRLDtrack2) * OVRLDtrack2 if Cainfluxtrack <= delta_Ca_ith and OVRLDtrack2 > 0; otherwise 0}
  i_rel = G_rel * (Ca_JSR - Cai)
  i_up = I_up * Cai / (Cai + K_mup)
  K_leak = I_up / Ca_NSR_max
  i_leak = K_leak * Ca_NSR
  i_tr = (Ca_NSR - Ca_JSR) / tau_tr
  d(Ca_JSR)/dtime = 1 / (1 + CSQN_max * K_mCSQN / (K_mCSQN + Ca_JSR)^2) * (i_tr - i_rel)
  d(Ca_NSR)/dtime = (-i_tr) * V_JSR / V_NSR - i_leak + i_up
  d(Cai)/dtime = 1 / (1 + CMDN_max * K_mCMDN / (K_mCMDN + Cai)^2 + Tn_max * K_mTn / (K_mTn + Cai)^2) * ((-A_cap) * (i_CaCa + i_Ca_T - 2 * i_NaCa + i_p_Ca + i_Ca_b) / (2 * V_myo * F) + i_rel * V_JSR / V_myo + (i_leak - i_up) * V_NSR / V_myo)
Component ionic_concentrations
  values: Nai = 9 millimolar, Nao = 132 millimolar, Ki = 141.2 millimolar, Ko = 4.5 millimolar, A_cap = 1.434e-07 mm2, preplength = 0.001 mm, radius = 0.00011 mm
  volume = pi * preplength * radius^2
  V_myo = 0.68 * volume
  d(Nai)/dtime = (-(i_Na + i_CaNa + i_Na_b + i_ns_Na + i_NaCa * 3 + i_NaK * 3)) * A_cap / (V_myo * F)
  d(Ki)/dtime = (-(i_CaK + i_Kr + i_Ks + i_K1 + i_Kp + i_K_Na + i_K_ATP + i_to + i_ns_K + (-i_NaK) * 2)) * A_cap / (V_myo * F)